Model depicting Wnt-driven, CRBN-dependent regulation of CK1A
The E3 ubiquitin ligase component, Cereblon, is an evolutionarily conserved regulator of Wnt signaling. Chen Shen, et al. Nat Commun. 2021;12:5263. PMC8421366, F9

Upon stimulation of Wnt signaling, CRBN is recruited to the β-Catenin destruction complex and targets CK1α for degradation, further promoting Wnt pathway activation.
